Organism: Rattus norvegicus
Source: PhosphoSitePlus regulatory sites

Modified sites with a known effect (1):
- S20 phosphorylation: LGTGGGGsPDKSPSA | function: protein stabilization; molecular association, regulation | protein binding: HSC70 (induced) | PMID 33082318

Protein: Stub1 (STIP1 homology and U-box containing protein 1)
Protein type: Adaptor/scaffold; EC 6.3.2.-; EC 6.3.2.19; Ligase; UBIQUITIN LIGASE; Ubiquitin conjugating system; Ubiquitin ligase
UniProt: A6HD62
